# (Glc)1 (Glc6Me)1
KEGG glycan G10066

[Properties]
- Mass: 356.3
- Composition: (Glc)1 (Glc6Me)1

[Cross-references]
- CCSD
- GlyTouCan: G88396TE
- JCGGDB: JCGG-STR015140
